Mta1 (metastasis associated 1)
Mus musculus, TRRUST v2

Content: regulatory links found by sentence-based text mining and checked by hand

Activated targets (1):
- Clock (clock circadian regulator): PMID 24089055

Repressed targets (4):
- Pten (phosphatase and tensin homolog): PMID 22700976
- Rnf144a (ring finger protein 144A): PMID 22184113
- Six3 (sine oculis-related homeobox 3): PMID 20682799
- Timp2 (tissue inhibitor of metalloproteinase 2): PMID 25153068

Targets reported both ways (1):
- Cdkn1a (cyclin dependent kinase inhibitor 1A): PMID 20071335

Targets, direction not stated (2):
- Pax5 (paired box 5): PMID 17671180
- Rrm2b (ribonucleotide reductase M2 B (TP53 inducible)): PMID 19837670
